Biosynthesis of amicoumacins D, amicoumacins E, lipoamides D, lipoamides E and 1 more in Bacillus  subtilis  fmb60 (part 9 of 10)

Organism: Bacillus  subtilis  fmb60 (NCBI taxon 1423)
Biosynthetic class: NRPS, Type I; PKS, Type I
Locus: LYMC01000002.1. Evidence linking the locus to the compound: Heterologous expression [doi:10.3390/molecules26071892, PMID 33810551]
Annotation: completeness complete, quality high, entry pending.

The predicted BGCs had seq. similarity with the BGC of B. subtilis subsp. inaquosorum KCTC 13,429 (91%) and the biosynthetic genes of xenocoumcin (28%). GenBank = OEI73253.1 - OEI73267.1

Compounds
- amicoumacins D: C21H28N2O7, 420.1900 Da; SMILES O=C1OC(C(CC(C)C)NC(C(C(C(CC2)NC2=O)O)O)=O)CC3=C1C(O)=CC=C3; structure evidence: NMR [doi:10.3390/molecules26071892]
- amicoumacins E: C26H34N2O9, 518.2300 Da; SMILES O=C1OC(C(CC(C)C)NC(C(C(C2NC(C)C(OC(C)=O)(C)C23)OC3=O)O)=O)CC4=C1C(O)=CC=C4; structure evidence: NMR [doi:10.3390/molecules26071892]
- lipoamides D: C17H32N2O4, 328.2400 Da; SMILES OC(C(CC(N)=O)NC(CCCCCCCCC(C)CC)=O)=O; structure evidence: NMR [doi:10.3390/molecules26071892]
- lipoamides E: C16H30N2O4, 314.2200 Da; SMILES OC(C(CC(N)=O)NC(CCCCCCCC(C)CC)=O)=O; structure evidence: NMR [doi:10.3390/molecules26071892]
- lipoamides F: C18H34N2O4, 342.2500 Da; SMILES OC(C(CC(N)=O)NC(CCCCCCCCCC(C)CC)=O)=O; structure evidence: NMR [doi:10.3390/molecules26071892]

- BG616_16945 (OEI75790.1): phosphoserine phosphatase. predicted role: other
- BG616_16950 (OEI75791.1): arabinogalactan endo-1,4-beta-galactosidase
- BG616_16955 (OEI75792.1): beta-galactosidase
- BG616_16960 (OEI75793.1): sugar ABC transporter permease. predicted role: transport
- BG616_16965 (OEI75794.1): sugar ABC transporter permease. predicted role: transport
- BG616_16970 (OEI75795.1): cyclodextrin-binding protein. predicted role: biosynthetic, additional
- BG616_16975 (OEI76686.1): LacI family transcriptional regulator. predicted role: regulatory
- BG616_16980 (OEI75796.1): transcriptional regulator. predicted role: regulatory
- BG616_16985 (OEI75797.1): lactate permease
- BG616_16990 (OEI75798.1): RNA polymerase sigma-54 factor
- BG616_16995 (OEI75799.1): hypothetical protein
- BG616_17000 (OEI75800.1): pyruvyl transferase
- BG616_17005 (OEI75801.1): pyridoxal phosphate-dependent aminotransferase. predicted role: biosynthetic, additional; domain order Beta_elim_lyase
- BG616_17010 (OEI75802.1): acetyltransferase
- BG616_17015 (OEI75803.1): sugar transferase. predicted role: biosynthetic, additional; domains Bac_transf
- BG616_17020 (OEI75804.1): hypothetical protein. predicted role: biosynthetic, additional; domains Polysacc_synt
- BG616_17025 (OEI75805.1): glycosyltransferase. predicted role: biosynthetic, additional; domains Glycos_transf_2
- BG616_17030 (OEI75806.1): pyruvyl transferase
- BG616_17035 (OEI75807.1): glycosyl transferase. predicted role: biosynthetic, additional; domains Glycos_transf_2
- BG616_17040 (OEI75808.1): hypothetical protein
- BG616_17045 (OEI75809.1): glycosyl transferase. predicted role: biosynthetic, additional; domains Glycos_transf_1
- BG616_17050 (OEI75810.1): glycosyl transferase. predicted role: biosynthetic, additional; domains Glycos_transf_2
- BG616_17055 (OEI75811.1): glycosyl transferase. predicted role: biosynthetic, additional; domains Glycos_transf_1
- BG616_17060 (OEI75812.1): hypothetical protein. predicted role: biosynthetic, additional; domains RmlD_sub_bind, Polysacc_synt_2
- BG616_17065 (OEI75813.1): tyrosine protein kinase. predicted role: biosynthetic, additional
- BG616_17070 (OEI75814.1): hypothetical protein. predicted role: biosynthetic, additional
- BG616_17075 (OEI75815.1): transcriptional regulator. predicted role: other
- BG616_17080 (OEI75816.1): para-nitrobenzyl esterase. predicted role: biosynthetic, additional; domains Peptidase_S9
- BG616_17085 (OEI75817.1): hypothetical protein
- BG616_17090 (OEI75818.1): PadR family transcriptional regulator
- BG616_17095 (OEI75819.1): hypothetical protein
- BG616_17100: amino-acid racemase
- BG616_17105 (OEI75820.1): penicillin-binding protein. predicted role: biosynthetic, additional
- BG616_17110 (OEI75821.1): levansucrase
- BG616_17115 (OEI75822.1): levanase
- BG616_17120 (OEI75823.1): aspartate:proton symporter. predicted role: biosynthetic, additional
- BG616_17125 (OEI75824.1): TetR family transcriptional regulator. predicted role: regulatory
- BG616_17130 (OEI75825.1): hypothetical protein
- BG616_17135 (OEI75826.1): molecular chaperone
- BG616_17140 (OEI75827.1): hypothetical protein
- BG616_17150 (OEI75828.1): ATP-dependent Clp endopeptidase, proteolytic subunit ClpP
- BG616_17155 (OEI75829.1): beta-phosphoglucomutase. predicted role: biosynthetic, additional
- BG616_17160 (OEI75830.1): glucohydrolase. predicted role: biosynthetic, additional; domains Alpha-amylase
- BG616_17165 (OEI75831.1): maltose phosphorylase
- BG616_17170 (OEI75832.1): DUF1189 domain-containing protein
- BG616_17175 (OEI75833.1): sugar ABC transporter permease. predicted role: transport
- BG616_17180 (OEI75834.1): sugar ABC transporter permease. predicted role: transport
- BG616_17185 (OEI75835.1): sugar ABC transporter substrate-binding protein. predicted role: biosynthetic, additional
- BG616_17190 (OEI75836.1): alpha-glycosidase. predicted role: biosynthetic, additional; domains Alpha-amylase
- BG616_17195 (OEI75837.1): LacI family transcriptional regulator. predicted role: regulatory
- BG616_17200 (OEI75838.1): Rossman fold protein, TIGR00730 family
- BG616_17205 (OEI75839.1): hypothetical protein
- BG616_17210 (OEI75840.1): sodium-independent anion transporter
- BG616_17215 (OEI75841.1): carbonic anhydrase
- BG616_17220 (OEI75842.1): bifunctional glyoxylate/hydroxypyruvate reductase B. predicted role: biosynthetic, additional; domains 2-Hacid_dh_C
- BG616_17225 (OEI75843.1): peptide ABC transporter permease. predicted role: transport
- BG616_17230 (OEI75844.1): bacitracin ABC transporter ATP-binding protein. predicted role: transport
- BG616_17235 (OEI75845.1): histidine kinase. predicted role: regulatory
- BG616_17240 (OEI75846.1): DNA-binding response regulator. predicted role: regulatory
- BG616_17245 (OEI75847.1): hypothetical protein
- BG616_17250 (OEI75848.1): acetyltransferase
- BG616_17255 (OEI75849.1): phosphocarrier protein Chr
- BG616_17260 (OEI75850.1): DNA-binding protein WhiA
- BG616_17265 (OEI76687.1): hypothetical protein
- BG616_17270 (OEI75851.1): RNase adaptor protein RapZ
- BG616_17275 (OEI75852.1): NUDIX hydrolase
- BG616_17280 (OEI75853.1): thioredoxin-disulfide reductase. predicted role: biosynthetic, additional; domains Pyr_redox_2
- BG616_17285 (OEI75854.1): peptidase C40
- BG616_17290 (OEI75855.1): hypothetical protein
- BG616_17295 (OEI75856.1): multidrug ABC transporter permease. predicted role: transport
- BG616_17300 (OEI75857.1): hypothetical protein
- BG616_17305 (OEI75858.1): hypothetical protein
- BG616_17310 (OEI75859.1): lipoprotein YvcA
- BG616_17315 (OEI75860.1): lipoprotein YvcA
- BG616_17320 (OEI75861.1): lipoprotein YvcA
- BG616_17325 (OEI75862.1): lipoprotein YvcA
- BG616_17330 (OEI75863.1): hypothetical protein
- BG616_17335 (OEI75864.1): bifunctional phosphoribosyl-AMP cyclohydrolase/phosphoribosyl-ATP pyrophosphatase
- BG616_17340 (OEI75865.1): imidazole glycerol phosphate synthase subunit HisF
- BG616_17345: 1-(5-phosphoribosyl)-5-[(5- phosphoribosylamino)methylideneamino]imidazole-4- carboxamide isomerase
- BG616_17350 (OEI75866.1): imidazole glycerol phosphate synthase, glutamine amidotransferase subunit
- BG616_17355 (OEI75867.1): imidazoleglycerol-phosphate dehydratase
- BG616_17360: histidinol dehydrogenase
- BG616_17365: ATP phosphoribosyltransferase
- BG616_17370 (OEI75868.1): ATP phosphoribosyltransferase regulatory subunit
- BG616_17375 (OEI75869.1): hypothetical protein
- BG616_17380 (OEI76688.1): pectate lyase
- BG616_17385 (OEI75870.1): acetyltransferase
- BG616_17390 (OEI75871.1): pyrophosphatase. predicted role: biosynthetic, additional
- BG616_17395 (OEI75872.1): hypothetical protein
- BG616_17400 (OEI75873.1): prolipoprotein diacylglyceryl transferase
- BG616_17405 (OEI75874.1): HPr kinase/phosphorylase
- BG616_17410 (OEI75875.1): N-acetylglucosamine-6-phosphate deacetylase
- BG616_17415 (OEI75876.1): glucosamine-6-phosphate deaminase
- BG616_17420 (OEI75877.1): phosphonate metabolism transcriptional regulator PhnF. predicted role: regulatory
- BG616_17425 (OEI75878.1): hypothetical protein
- BG616_17430 (OEI75879.1): hypothetical protein
- BG616_17435 (OEI75880.1): hypothetical protein
- BG616_17440 (OEI75881.1): hypothetical protein
- BG616_17445 (OEI75882.1): hypothetical protein
- BG616_17450 (OEI75883.1): hypothetical protein
- BG616_17455 (OEI75884.1): flagellin
- BG616_17460 (OEI75885.1): excinuclease ABC subunit A. predicted role: transport
- BG616_17465 (OEI75886.1): excinuclease ABC subunit B. predicted role: other
- BG616_17470 (OEI75887.1): CsbA
- BG616_17475 (OEI75888.1): phosphotransferase. predicted role: biosynthetic, additional; domains PPDK_N
- BG616_17480 (OEI75889.1): TetR family transcriptional regulator. predicted role: regulatory
- BG616_17485 (OEI75890.1): MFS transporter. predicted role: transport
- BG616_17490 (OEI75891.1): cell division protein
- BG616_17495 (OEI76689.1): Swarming motility protein SwrAA
- BG616_17500 (OEI75892.1): peptidase S41. predicted role: biosynthetic, additional; domains Peptidase_S41
- BG616_17505 (OEI76690.1): cell division protein FtsX
- BG616_17510 (OEI75893.1): cell division ATP-binding protein FtsE. predicted role: transport
- BG616_17515 (OEI75894.1): cytochrome C'
- BG616_17520 (OEI75895.1): hypothetical protein
- BG616_17525 (OEI75896.1): peptide chain release factor 2
- BG616_17530 (OEI75897.1): preprotein translocase subunit SecA
- BG616_17535 (OEI75898.1): ribosomal subunit interface protein
- BG616_17540 (OEI75899.1): hypothetical protein
- BG616_17545 (OEI75900.1): flagellar assembly protein FliT
- BG616_17550 (OEI75901.1): flagellar export chaperone FliS
- fliD (BG616_17555, OEI75902.1): flagellar filament capping protein FliD
- BG616_17560 (OEI75903.1): flagellar biosynthesis protein FlaG
- BG616_17565 (OEI75904.1): flagellin
- BG616_17570 (OEI75905.1): carbon storage regulator
- BG616_17575 (OEI75906.1): flagellar assembly protein FliW
- BG616_17580 (OEI75907.1): hypothetical protein
- BG616_17585 (OEI75908.1): flagellar hook-associated protein FlgL
- BG616_17590 (OEI75909.1): flagellar hook-associated protein FlgK
- BG616_17595 (OEI75910.1): hypothetical protein
- BG616_17600 (OEI75911.1): flagellar biosynthesis anti-sigma factor FlgM
- BG616_17605 (OEI75912.1): hypothetical protein
- BG616_17610 (OEI75913.1): amidophosphoribosyltransferase
- BG616_17615 (OEI75914.1): competence protein ComFB
- BG616_17620 (OEI75915.1): DNA/RNA helicase
- BG616_17625 (OEI75916.1): fatty acid-binding protein DegV
- BG616_17630: DNA-binding response regulator
- BG616_17635 (OEI75917.1): histidine kinase. predicted role: regulatory
- BG616_17640 (OEI75918.1): YigZ family protein
- BG616_17645 (OEI75919.1): LytR family transcriptional regulator
- BG616_17650 (OEI75920.1): undecaprenyl-phosphate alpha-N-acetylglucosaminyl 1-phosphate transferase. predicted role: biosynthetic, additional; domains Glycos_transf_4
- BG616_17655 (OEI75921.1): teichuronic acid biosynthesis glycosyltransferase tuaH. predicted role: biosynthetic, additional; domains Glycos_transf_1
- BG616_17660 (OEI75922.1): glycosyl transferase. predicted role: biosynthetic, additional; domains Glycos_transf_2
- BG616_17665 (OEI75923.1): hypothetical protein
- BG616_17670 (OEI75924.1): hypothetical protein. predicted role: biosynthetic, additional; domains Wzy_C
- BG616_17675 (OEI75925.1): UDP-glucose 6-dehydrogenase. predicted role: biosynthetic, additional
- BG616_17680 (OEI75926.1): glycosyl transferase family 1. predicted role: biosynthetic, additional; domains Glycos_transf_1
- BG616_17685 (OEI76691.1): colanic acid exporter. predicted role: biosynthetic, additional; domains Polysacc_synt
- BG616_17690 (OEI75927.1): UDP-phosphate N-acetylgalactosaminyl-1-phosphate transferase. predicted role: biosynthetic, additional; domains Bac_transf
- BG616_17695 (OEI75928.1): N-acetylmuramoyl-L-alanine amidase
- BG616_17700 (OEI75929.1): amidase
- BG616_17705 (OEI75930.1): hypothetical protein
- BG616_17710 (OEI75931.1): LytR family transcriptional regulator
- BG616_17715 (OEI75932.1): UDP-N-acetylglucosamine 2-epimerase. predicted role: biosynthetic, additional; domains Epimerase_2
- BG616_17720 (OEI75933.1): UTP--glucose-1-phosphate uridylyltransferase. predicted role: biosynthetic, additional; domains NTP_transf_3
- BG616_17725 (OEI75934.1): glycosyltransferase. predicted role: biosynthetic, additional; domains Glycos_transf_2
- BG616_17730 (OEI75935.1): aminotransferase. predicted role: biosynthetic, additional; domain order Aminotran_1_2
- BG616_17735 (OEI75936.1): carbamoylphosphate synthase large subunit short form. predicted role: biosynthetic, additional; domains ATP-grasp_3
- BG616_17740: CDP-glycerol glycerophosphotransferase
- BG616_17745 (OEI75937.1): dTDP-glucose 4,6-dehydratase. predicted role: biosynthetic, additional; domain order NAD_binding_4
- BG616_17750 (OEI75938.1): glucose-1-phosphate thymidylyltransferase. predicted role: biosynthetic, additional; domains NTP_transf_3
- BG616_17755: glycerol-3-phosphate cytidylyltransferase. predicted role: biosynthetic, additional; domains CTP_transf_like
- BG616_17760: UTP--glucose-1-phosphate uridylyltransferase
- BG616_17765 (OEI75939.1): teichoic acid ABC transporter ATP-binding protein. predicted role: transport
- BG616_17770 (OEI75940.1): Teichoic acid translocation permease TagG
- BG616_17775 (OEI75941.1): CDP-glycerol--glycerophosphate glycerophosphotransferase
- BG616_17780 (OEI75942.1): glycosyl transferase family 1. predicted role: biosynthetic, additional; domains Glycos_transf_1
- BG616_17785 (OEI75943.1): glycerol-3-phosphate cytidylyltransferase. predicted role: biosynthetic, additional; domains CTP_transf_like
- BG616_17790 (OEI75944.1): N-acetylmannosaminyltransferase
- BG616_17795 (OEI75945.1): CDP-glycerol--glycerophosphate glycerophosphotransferase
- BG616_17800 (OEI75946.1): teichoic acid biosynthesis protein
- BG616_17805 (OEI75947.1): beta-N-acetylglucosaminidase
- BG616_17810 (OEI75948.1): mannose-6-phosphate isomerase
- BG616_17815: hypothetical protein
- BG616_17820 (OEI75949.1): spore gernimation protein
- BG616_17825 (OEI75950.1): spore gernimation protein
- BG616_17830 (OEI75951.1): spore gernimation protein GerA
- BG616_17835 (OEI75952.1): MFS transporter. predicted role: transport
- BG616_17840 (OEI75953.1): LytR family transcriptional regulator
- BG616_17845 (OEI75954.1): hypothetical protein. predicted role: biosynthetic, additional
- BG616_17850 (OEI76692.1): gamma-glutamyl hydrolase
- BG616_17855 (OEI75955.1): hypothetical protein
- BG616_17860 (OEI75956.1): capsular biosynthesis protein
- BG616_17865 (OEI75957.1): poly-gamma-glutamate biosynthesis protein PgsC
- BG616_17870 (OEI75958.1): poly-gamma-glutamate synthase PgsB
- BG616_17875 (OEI75959.1): LacI family transcriptional regulator. predicted role: regulatory
- BG616_17880 (OEI75960.1): ribokinase. predicted role: biosynthetic, additional
- BG616_17885 (OEI75961.1): D-ribose pyranase
- BG616_17890 (OEI75962.1): D-xylose ABC transporter ATP-binding protein. predicted role: transport
- rbsC (BG616_17895, OEI75963.1): ribose ABC transporter permease. predicted role: transport
- BG616_17900 (OEI75964.1): D-ribose ABC transporter substrate-binding protein. predicted role: transport
- BG616_17905 (OEI75965.1): cell wall-binding protein
- BG616_17910 (OEI75966.1): hypothetical protein
- BG616_17915 (OEI75967.1): general stress protein
- BG616_17920 (OEI75968.1): alpha-acetolactate decarboxylase
- BG616_17925 (OEI75969.1): acetolactate synthase large subunit. predicted role: biosynthetic, additional; domains TPP_enzyme_N, TPP_enzyme_C
- BG616_17930 (OEI75970.1): LysR family transcriptional regulator. predicted role: regulatory
- BG616_17935 (OEI75971.1): arsenic transporter
- BG616_17940 (OEI75972.1): DUF2642 domain-containing protein
- BG616_17945 (OEI75973.1): spore coat protein CotH
- BG616_17950 (OEI75974.1): spore coat protein
- BG616_17955 (OEI75975.1): hypothetical protein
- BG616_17960 (OEI75976.1): hypothetical protein
- BG616_17965 (OEI75977.1): hypothetical protein
- BG616_17970 (OEI76693.1): gamma-glutamyltransferase. predicted role: biosynthetic, additional
- BG616_17975 (OEI75978.1): AsnC family transcriptional regulator. predicted role: regulatory
- BG616_17980 (OEI75979.1): transporter
- BG616_17985 (OEI75980.1): transporter
- BG616_17990 (OEI75981.1): hypothetical protein
- BG616_17995 (OEI75982.1): NAD(P)H-dependent oxidoreductase
- BG616_18000 (OEI75983.1): LysR family transcriptional regulator. predicted role: regulatory
- BG616_18005 (OEI75984.1): endonuclease V
- BG616_18010 (OEI75985.1): hypothetical protein
- BG616_18015 (OEI75986.1): hypothetical protein
- BG616_18020 (OEI76694.1): hypothetical protein
- BG616_18025: transposase
- BG616_18030 (OEI75987.1): hypothetical protein
- BG616_18035 (OEI75988.1): hypothetical protein
- BG616_18040 (OEI75989.1): hypothetical protein
- BG616_18045 (OEI75990.1): hypothetical protein
- BG616_18050 (OEI75991.1): DUF5082 domain-containing protein
- BG616_18055 (OEI75992.1): hypothetical protein
- BG616_18060 (OEI75993.1): UDP-glucose 6-dehydrogenase. predicted role: biosynthetic, additional
- BG616_18065 (OEI75994.1): tyrosine protein phosphatase
- BG616_18070 (OEI75995.1): capsular biosynthesis protein. predicted role: biosynthetic, additional
- BG616_18075 (OEI75996.1): capsule biosynthesis protein. predicted role: biosynthetic, additional
- BG616_18080 (OEI75997.1): hypothetical protein
- BG616_18085 (OEI75998.1): hypothetical protein
- BG616_18090 (OEI75999.1): ATP-dependent helicase
- BG616_18095 (OEI76000.1): phosphatase. predicted role: biosynthetic, additional
- BG616_18100 (OEI76001.1): DeoR family transcriptional regulator
- BG616_18105 (OEI76002.1): single-stranded DNA-binding protein
- BG616_18110 (OEI76003.1): hypothetical protein
- BG616_18115 (OEI76004.1): hypothetical protein
- BG616_18120 (OEI76005.1): class A sortase
- BG616_18125 (OEI76006.1): cell wall anchor protein
- BG616_18130 (OEI76007.1): transcriptional regulator. predicted role: regulatory
- BG616_18135 (OEI76008.1): histidine kinase. predicted role: regulatory
- BG616_18140 (OEI76009.1): mechanosensitive ion channel protein MscL
- BG616_18145 (OEI76010.1): 3-hydroxyacyl-[acyl-carrier-protein] dehydratase FabZ. predicted role: biosynthetic, additional
- BG616_18150 (OEI76011.1): aspartate phosphatase
- BG616_18155 (OEI76012.1): flagellar hook-basal body protein FlhP
- BG616_18160 (OEI76013.1): flagellar biosynthesis protein FlgC
- BG616_18165 (OEI76014.1): rod shape-determining protein
- BG616_18170 (OEI76015.1): sporulation transcriptional regulator SpoIIID
- BG616_18175 (OEI76016.1): MarR family transcriptional regulator. predicted role: regulatory
- BG616_18180 (OEI76017.1): MFS transporter. predicted role: transport
- BG616_18185 (OEI76695.1): hypothetical protein
- BG616_18190 (OEI76018.1): allantoin permease
- BG616_18195 (OEI76696.1): MFS transporter. predicted role: transport
- BG616_18200 (OEI76019.1): isochorismatase. predicted role: biosynthetic, additional
- BG616_18205 (OEI76020.1): hypothetical protein
- BG616_18210 (OEI76021.1): ammonia channel protein
- BG616_18215 (OEI76022.1): nitrogen regulatory PII
- BG616_18220 (OEI76023.1): hypothetical protein
- BG616_18225 (OEI76024.1): undecaprenyl-diphosphatase
- BG616_18230 (OEI76025.1): hypothetical protein
- BG616_18235 (OEI76026.1): peptidase M23
- BG616_18240 (OEI76027.1): phosphinothricin acetyltransferase
- BG616_18245 (OEI76028.1): hypothetical protein
- BG616_18250 (OEI76029.1): hypothetical protein
- BG616_18255 (OEI76697.1): cardiolipin synthase
- BG616_18260 (OEI76030.1): MerR family transcriptional regulator. predicted role: regulatory
- BG616_18265 (OEI76031.1): hypothetical protein
- BG616_18270 (OEI76032.1): hypothetical protein
- BG616_18275 (OEI76033.1): transcriptional regulator
- BG616_18280 (OEI76034.1): urease subunit alpha
- BG616_18285 (OEI76035.1): urease subunit beta
- BG616_18290 (OEI76036.1): urease subunit gamma
- BG616_18295 (OEI76037.1): urea ABC transporter ATP-binding subunit UrtE. predicted role: transport
- BG616_18300 (OEI76038.1): urea ABC transporter ATP-binding protein UrtD. predicted role: transport
- BG616_18305 (OEI76039.1): urea ABC transporter permease subunit UrtC
- BG616_18310 (OEI76040.1): urea ABC transporter permease subunit UrtB
- BG616_18315 (OEI76041.1): urea ABC transporter substrate-binding protein. predicted role: transport
- BG616_18320 (OEI76042.1): stress protein
- BG616_18325 (OEI76043.1): hypothetical protein
- BG616_18330 (OEI76044.1): aspartate phosphatase
- BG616_18335 (OEI76045.1): cyclic pyranopterin phosphate synthase. predicted role: biosynthetic, additional; domains PF04055, Fer4_12
- BG616_18340 (OEI76046.1): sufurtransferase FdhD
- BG616_18345 (OEI76698.1): hypothetical protein
- BG616_18350 (OEI76047.1): hypothetical protein
- BG616_18355 (OEI76048.1): hypothetical protein
- BG616_18360 (OEI76049.1): stage II sporulation protein D
- BG616_18365 (OEI76050.1): UDP-N-acetylglucosamine 1-carboxyvinyltransferase
- BG616_18370 (OEI76051.1): hypothetical protein
- BG616_18375 (OEI76052.1): hypothetical protein
- BG616_18380 (OEI76053.1): hypothetical protein
- BG616_18385 (OEI76054.1): F0F1 ATP synthase subunit epsilon
- BG616_18390 (OEI76055.1): F0F1 ATP synthase subunit beta
- BG616_18395 (OEI76056.1): F0F1 ATP synthase subunit gamma
- BG616_18400 (OEI76057.1): F0F1 ATP synthase subunit alpha
- BG616_18405 (OEI76058.1): F0F1 ATP synthase subunit delta
- BG616_18410 (OEI76059.1): ATP synthase F0 subunit B
- BG616_18415 (OEI76060.1): hypothetical protein
- BG616_18420 (OEI76061.1): F0F1 ATP synthase subunit C
- BG616_18425 (OEI76062.1): F0F1 ATP synthase subunit A
- BG616_18430 (OEI76063.1): ATP synthase subunit
- BG616_18435 (OEI76064.1): uracil phosphoribosyltransferase
- BG616_18440 (OEI76065.1): serine hydroxymethyltransferase. predicted role: biosynthetic, additional; domain order Aminotran_1_2
- BG616_18445 (OEI76066.1): TIGR01440 family protein
- BG616_18450 (OEI76067.1): ribose 5-phosphate isomerase B
- BG616_18455 (OEI76068.1): protein tyrosine phosphatase
- BG616_18460 (OEI76069.1): hypothetical protein
- BG616_18465 (OEI76070.1): threonylcarbamoyl-AMP synthase
- BG616_18470 (OEI76071.1): hypothetical protein
- BG616_18475 (OEI76072.1): stage II sporulation protein R
- BG616_18480 (OEI76073.1): hypothetical protein
- BG616_18485 (OEI76074.1): hypothetical protein
- BG616_18490 (OEI76075.1): protein-(glutamine-N5) methyltransferase, release factor-specific
- BG616_18495 (OEI76076.1): peptide chain release factor 1
- BG616_18500 (OEI76077.1): hypothetical protein
- BG616_18505 (OEI76078.1): MerR family transcriptional regulator
- BG616_18510 (OEI76079.1): transporter
- BG616_18515 (OEI76080.1): NAD-dependent malic enzyme
- BG616_18520 (OEI76081.1): thymidine kinase
- BG616_18525 (OEI76082.1): 50S ribosomal protein L31
- BG616_18530 (OEI76083.1): transcription termination factor Rho
- BG616_18535 (OEI76084.1): hypothetical protein
- BG616_18540 (OEI76085.1): fructose-bisphosphatase, class II
- BG616_18545 (OEI76086.1): UDP-N-acetylglucosamine 1-carboxyvinyltransferase
- BG616_18550 (OEI76087.1): fructose-6-phosphate aldolase
- BG616_18555 (OEI76088.1): fructose-1,6-bisphosphate aldolase, class II
- BG616_18560 (OEI76089.1): two-component system response regulator. predicted role: regulatory
- BG616_18565 (OEI76090.1): hypothetical protein
- BG616_18570 (OEI76091.1): CTP synthase
- BG616_18575 (OEI76092.1): DNA-directed RNA polymerase subunit delta
- BG616_18580 (OEI76093.1): acyl-CoA dehydrogenase. predicted role: biosynthetic, additional; domains Acyl-CoA_dh_N, Acyl-CoA_dh_M, Acyl-CoA_dh_1
- BG616_18585 (OEI76094.1): hypothetical protein
- BG616_18590 (OEI76095.1): cardiolipin synthase
- uvsE (BG616_18595, OEI76096.1): UV damage endonuclease UvsE
- BG616_18600 (OEI76097.1): hypothetical protein
- BG616_18605 (OEI76098.1): hypothetical protein
- BG616_18610 (OEI76099.1): multidrug ABC transporter ATP-binding protein. predicted role: transport
- BG616_18615 (OEI76100.1): cardiolipin synthase
- BG616_18620 (OEI76101.1): hypothetical protein
- BG616_18625 (OEI76102.1): respiratory nitrate reductase subunit gamma
- BG616_18630 (OEI76103.1): nitrate reductase molybdenum cofactor assembly chaperone
- BG616_18635: nitrate reductase subunit beta
- BG616_18640: nitrate reductase subunit alpha
- BG616_18645 (OEI76104.1): transcriptional regulator
- BG616_18650 (OEI76105.1): hypothetical protein
- BG616_18655 (OEI76106.1): Crp/Fnr family transcriptional regulator. predicted role: regulatory
- BG616_18660 (OEI76107.1): nitrate transporter NarT. predicted role: transport
- BG616_18665 (OEI76108.1): arginine--tRNA ligase
- BG616_18670 (OEI76109.1): hypothetical protein
- BG616_18675 (OEI76110.1): serine protease. predicted role: biosynthetic; domains Subtilosin_A
- BG616_18680 (OEI76111.1): radical SAM/SPASM domain-containing protein. predicted role: biosynthetic; domains subtilosin, Subtilosin_rSAM_RRE, PF05402, PF04055, TIGR04085, SPASM
- BG616_18685 (OEI76112.1): antibiotic biosynthesis protein AlbB
- BG616_18690 (OEI76113.1): multidrug ABC transporter ATP-binding protein. predicted role: transport
- BG616_18695 (OEI76114.1): antibiotic biosynthesis protein AlbD
- BG616_18700 (OEI76115.1): hydrolase. predicted role: biosynthetic, additional; domains Peptidase_M16_C
- BG616_18705 (OEI76116.1): peptidase M16. predicted role: biosynthetic, additional; domains Peptidase_M16
- BG616_18710 (OEI76117.1): antibiotic biosynthesis protein AlbG
- BG616_18715 (OEI76118.1): hypothetical protein
- BG616_18720 (OEI76119.1): hypothetical protein
- BG616_18725 (OEI76120.1): hypothetical protein
- BG616_18730 (OEI76121.1): aspartate phosphatase
- BG616_18735 (OEI76122.1): phosphatase
- BG616_18740 (OEI76123.1): hypothetical protein
- BG616_18745 (OEI76124.1): hypothetical protein
- BG616_18750: hypothetical protein
- BG616_18755 (OEI76125.1): hypothetical protein
- BG616_18760: multidrug ABC transporter ATP-binding protein. predicted role: transport
- BG616_18765 (OEI76126.1): hypothetical protein
- BG616_18770 (OEI76127.1): agmatinase
- BG616_18775 (OEI76699.1): spermidine synthase
- BG616_18780 (OEI76128.1): monofunctional biosynthetic peptidoglycan transglycosylase
- BG616_18785 (OEI76129.1): penicillin-binding protein. predicted role: biosynthetic, additional
- BG616_18790 (OEI76130.1): histidine kinase. predicted role: regulatory
- BG616_18795 (OEI76131.1): histidine kinase
- BG616_18800 (OEI76700.1): class A beta-lactamase. predicted role: resistance
- BG616_18805 (OEI76132.1): hypothetical protein
- BG616_18810 (OEI76133.1): zinc metalloprotease. predicted role: biosynthetic, additional; domains Peptidase_M50
- BG616_18815 (OEI76134.1): 4-oxalocrotonate tautomerase
- BG616_18820 (OEI76135.1): MarR family transcriptional regulator. predicted role: regulatory
- BG616_18825 (OEI76136.1): threonine--tRNA ligase. predicted role: other
- BG616_18830 (OEI76137.1): hypothetical protein
- BG616_18835 (OEI76138.1): MFS transporter. predicted role: transport
- BG616_18840 (OEI76139.1): transcriptional regulator
- BG616_18845 (OEI76140.1): hypothetical protein
- BG616_18850 (OEI76141.1): hypothetical protein
- BG616_18855 (OEI76142.1): DUF1450 domain-containing protein
- BG616_18860 (OEI76143.1): Prespore-specific transcriptional regulator RsfA
- BG616_18865 (OEI76144.1): transporter. predicted role: transport
- BG616_18870 (OEI76145.1): octanoyl-[GcvH]:protein N-octanoyltransferase
- BG616_18875 (OEI76146.1): LysR family transcriptional regulator. predicted role: regulatory
- BG616_18880 (OEI76147.1): phosphate acetyltransferase
- BG616_18885 (OEI76148.1): heme-dependent peroxidase
- BG616_18890 (OEI76149.1): SDR family oxidoreductase. predicted role: biosynthetic, additional
- BG616_18895 (OEI76150.1): aspartate aminotransferase. predicted role: biosynthetic, additional; domain order Aminotran_1_2
- BG616_18900 (OEI76151.1): bacilysin biosynthesis protein BacE. predicted role: transport
- BG616_18905 (OEI76152.1): carboxylate--amine ligase. predicted role: biosynthetic; domains bacilysin
- BG616_18910 (OEI76153.1): oxidoreductase. predicted role: biosynthetic, additional; domain order PKS_KR
- BG616_18915 (OEI76154.1): cupin
- BG616_18920 (OEI76155.1): bacilysin biosynthesis protein BacA
- BG616_18925 (OEI76156.1): MFS transporter. predicted role: transport
- BG616_18930 (OEI76157.1): amino acid permease. predicted role: biosynthetic, additional
- BG616_18935 (OEI76158.1): peptidase M20
- BG616_18940 (OEI76159.1): L-glutamate gamma-semialdehyde dehydrogenase. predicted role: biosynthetic, additional; domains Aldedh
- BG616_18945 (OEI76160.1): glutamate dehydrogenase
- BG616_18950 (OEI76161.1): hypothetical protein
- BG616_18955 (OEI76162.1): spore coat protein. predicted role: biosynthetic, additional; domains dTDP_sugar_isom
- BG616_18960 (OEI76163.1): dTDP-4-dehydrorhamnose reductase. predicted role: biosynthetic, additional; domain order NAD_binding_4
- BG616_18965 (OEI76164.1): dTDP-glucose 4,6-dehydratase. predicted role: biosynthetic, additional; domain order NAD_binding_4